(5Z)-(15S)-11alpha-Hydroxy-9,15-dioxoprostanoate (cpd02845) in ModelSEED biochemistry

formula C20H31O5, charge -1, mass 351.0; SMILES CCCCCC(=O)CC[C@H]1[C@H](O)CC(=O)[C@@H]1C/C=C\CCCC(=O)[O-]; InChIKey CUJMXIQZWPZMNQ-XYYGWQPLSA-M

Synonyms: (5Z)-(15S)-11-alpha-hydroxy-9,15-dioxoprostanoate; (5Z)-11alpha-hydroxy-9,15-dioxoprost-5-enoate; 13,14-dihydro-15-keto-prostaglandin E2; 13,14-dihydro-15-oxo-prostaglandin E2; 15-dehydro-13,14-dihydro-prostaglandin E2; PGEM

KEGG C04671; MetaCyc ALPHA-HYDROXY-915-DIOXOPROSTANOATE; ChEBI 57402

Formed in:
- NADH + H+ + (5Z,13E)-11alpha-Hydroxy-9,15-dioxoprost-13-enoate => NAD + (5Z)-(15S)-11alpha-Hydroxy-9,15-dioxoprostanoate (rxn03133, EC 1.3.1.48)
- NADPH + H+ + (5Z,13E)-11alpha-Hydroxy-9,15-dioxoprost-13-enoate => NADP + (5Z)-(15S)-11alpha-Hydroxy-9,15-dioxoprostanoate (rxn03134, EC 1.3.1.48)
Consumed in:
- (5Z)-(15S)-11alpha-Hydroxy-9,15-dioxoprostanoate + NAD-P-OR-NOP <=> H+ + (5Z,13E)-11alpha-Hydroxy-9,15-dioxoprost-13-enoate + NADH-P-OR-NOP (rxn17381, EC 1.3.1.48)
- (5Z)-(15S)-11alpha-Hydroxy-9,15-dioxoprostanoate => H2O + bicyclo prostaglandin E2 (rxn59811)